Yang2008_AAnetwork_EC (BioModels MODEL8236480549)

Publication: PMID 18985027

This is the arachidonic acid metabolic network model for human endothelial cells (EC) described in the article:
Finding multiple target optimal intervention in disease-related molecular network.
Yang K, Bai H, Ouyang Q, Lai L, Tang C. Mol Syst Biol. 2008;4:228. Epub 2008 Nov 4.; PMID: 18985027 ,doi: 10.1038/msb.2008.60
Abstract:
Drugs against multiple targets may overcome the many limitations of single targets and achieve a more effective and safer control of the disease. Numerous high-throughput experiments have been performed in this emerging field. However, systematic identification of multiple drug targets and their best intervention requires knowledge of the underlying disease network and calls for innovative computational methods that exploit the network structure and dynamics. Here, we develop a robust computational algorithm for finding multiple target optimal intervention (MTOI) solutions in a disease network. MTOI identifies potential drug targets and suggests optimal combinations of the target intervention that best restore the network to a normal state, which can be customer designed. We applied MTOI to an inflammation-related network. The well-known side effects of the traditional non-steriodal anti-inflammatory drugs and the recently recalled Vioxx were correctly accounted for in our network model. A number of promising MTOI solutions were found to be both effective and safer.
In this model the parameter models have been slightly changed the ones in the supplementary material of the article ( Supplementary Information 2 ).
Originally created by libAntimony v1.3 (using libSBML 4.1.0-b1)

Compartments: compartment (size 1)

Species
- x1: initial 0.001
- x2: initial 0.001
- x3: initial 0.001
- x4: initial 0.001
- x5: initial 0.001
- x6: initial 0.001
- x7: initial 0.001
- x8: initial 0.001
- x9: initial 0.001
- x10: initial 0.001
- x11: initial 0.001
- x12: initial 0.001
- x13: initial 0.001
- x14: initial 0.001
- x15: initial 0.001
- x16: initial 0.001
- x17: initial 0.08
- x18: initial 0.0057
- x19: initial 7.2
- x20: initial 0.025

Reactions
1. R1: (nothing) => x1
   modifiers: x14 (raises the rate), x15 (raises the rate), x17 (raises the rate), x18 (lowers the rate), x2 (raises the rate), x4 (raises the rate), x6
   rate = KcatPLAe * x17 * linEC * (1 + x4 / KI12HPETEplae + x2 / KI15HPETEplae + x15 / KIPGF2plae) / (linEC + KMPLAe * (1 + x1 / ksEC + iPLA / kiPLA)) - Kcat15LOXe * x18 * x1 * (1 + 0) / (x1 + KM15LOXe * (1 + x2 / ksEC)) - Kcat12LOXe * con12LOXe * x1 * (1 + 0) / (x1 + KM12LOXe * (1 + x4 / ksEC)) - KcatCOXe * conCOXe * x1 * (1 + 0) / (x1 + KMCOXe * (1 + x14 / kiPGEcoxe + x6 / ksEC + iCOX2 / kiCOX2))
2. R2: (nothing) => x2
   modifiers: x1, x18, x3
   rate = Kcat15LOXe * x18 * x1 * (1 + 0) / (x1 + KM15LOXe * (1 + x2 / ksEC)) - KcatPHGPxe * conPHGPxe * x2 * (1 + 0) / (x2 + KMPHGPxe * (1 + x3 / ksEC)) - kd15HPETEe * x2
3. R3: (nothing) => x3
   modifier: x2
   rate = KcatPHGPxe * conPHGPxe * x2 * (1 + 0) / (x2 + KMPHGPxe * (1 + x3 / ksEC)) - kd15HETEe * x3
4. R4: (nothing) => x4
   modifiers: x1, x5
   rate = Kcat12LOXe * con12LOXe * x1 * (1 + 0) / (x1 + KM12LOXe * (1 + x4 / ksEC)) - KcatPHGPxe * conPHGPxe * x4 * (1 + 0) / (x4 + KMPHGPxe * (1 + x5 / ksEC))
5. R5: (nothing) => x5
   modifier: x4 (raises the rate)
   rate = KcatPHGPxe * conPHGPxe * x4 * (1 + 0) / (x4 + KMPHGPxe * (1 + x5 / ksEC)) - kd12HETEe * x5
6. R6: (nothing) => x6
   modifiers: x1, x11, x14, x19, x2, x20, x3, x7, x9
   rate = KcatCOXe * conCOXe * x1 * (1 + 0) / (x1 + KMCOXe * (1 + x14 / kiPGEcoxe + x6 / ksEC + iCOX2 / kiCOX2)) - KcatTXASe * x19 * x6 * (1 + 0) / (x6 + KMTXASe * (1 + x7 / ksEC)) - KcatPGISe * conPGISe * x6 * (1 + 0) / (x6 + KMPGISe * (1 + x2 / ki15HPETEpgise + x9 / ksEC)) - KcatPGDSe * conPGDSe * x6 * (1 + 0) / (x6 + KMPGDSe * (1 + x11 / ksEC)) - KcatPGESe * x20 * x6 * (1 + 0) / (x6 + KMPGESe * (1 + x1 / kiAApgese + x3 / ki15HETEpgese + x14 / ksEC + iPGES / kiPGES)) - kdPGHe * x6
7. R7: (nothing) => x7
   modifiers: x19 (raises the rate), x6 (raises the rate)
   rate = KcatTXASe * x19 * x6 * (1 + 0) / (x6 + KMTXASe * (1 + x7 / ksEC)) - kdTXAe * x7
8. R8: (nothing) => x8
   modifier: x7
   rate = kdTXAe * x7 - kdTXBe * x8
9. R9: (nothing) => x9
   modifiers: x2 (lowers the rate), x6 (raises the rate)
   rate = KcatPGISe * conPGISe * x6 * (1 + 0) / (x6 + KMPGISe * (1 + x2 / ki15HPETEpgise + x9 / ksEC)) - kdPGIe * x9
10. R10: (nothing) => x10
   modifier: x9 (raises the rate)
   rate = kdPGIe * x9 - kdPGF1e * x10
11. R11: (nothing) => x11
   modifier: x6 (raises the rate)
   rate = KcatPGDSe * conPGDSe * x6 * (1 + 0) / (x6 + KMPGDSe * (1 + x11 / ksEC)) - KcatPGFSe * conPGFSe * x11 * (1 + 0) / (x11 + KMPGFSe * (1 + 0)) - kdPGDe * x11
12. R12: (nothing) => x12
   modifier: x11 (raises the rate)
   rate = kdPGDe * x11 - kdPGJe * x12
13. R13: (nothing) => x13
   modifier: x12 (raises the rate)
   rate = kdPGJe * x12
14. R14: (nothing) => x14
   modifiers: x1 (lowers the rate), x15, x20 (raises the rate), x3 (lowers the rate), x6 (raises the rate)
   rate = KcatPGESe * x20 * x6 * (1 + 0) / (x6 + KMPGESe * (1 + x1 / kiAApgese + x3 / ki15HETEpgese + x14 / ksEC + iPGES / kiPGES)) - KcatCRe * conCRe * x14 * (1 + 0) / (x14 + KMCRe * (1 + x15 / ksEC)) - KcatKPRe * conKPRe * x14 * (1 + 0) / (x14 + KMKPRe * (1 + x15 / ksEC))
15. R15: (nothing) => x15
   modifiers: x14 (raises the rate), x16, x6 (raises the rate)
   rate = KcatCRe * conCRe * x14 * (1 + 0) / (x14 + KMCRe * (1 + x15 / ksEC)) + KcatKPRe * conKPRe * x14 * (1 + 0) / (x14 + KMKPRe * (1 + x15 / ksEC)) + kdPGHe * x6 - KcatPGDHe * conPGDHe * x15 * (1 + 0) / (x15 + KMPGDHe * (1 + x16 / ksEC))
16. R16: (nothing) => x16
   modifier: x15 (raises the rate)
   rate = KcatPGDHe * conPGDHe * x15 * (1 + 0) / (x15 + KMPGDHe * (1 + x16 / ksEC))
17. R17: (nothing) => x17
   modifier: x13
   rate = (-kidPGJplae) * x13 * x17
18. R18: (nothing) => x18
   modifier: x14 (raises the rate)
   rate = aPGE15loxe * x14 * x14 / (x14 * x14 + KIPGE15loxe * KIPGE15loxe) - kd15LOXe * x18
19. R19: (nothing) => x19
   modifiers: x2, x6
   rate = (-(ki15HPETEtxase * x2 + kiPGHtxase * x6)) * x19
20. R20: (nothing) => x20
   modifier: x13
   rate = (-kidPGJpgese) * x13 * x20

Parameters
iPLA = 0; kiPLA = 1; iCOX2 = 0; kiCOX2 = 1; iPGES = 0; kiPGES = 1; linEC = 5; con12LOXe = 0.00032; conCOXe = 0.11; conPGISe = 0.35; conPGDSe = 0.064; conPGFSe = 0.0018
conCRe = 0.0003; conKPRe = 0.0005; conPGDHe = 0.00035; conPHGPxe = 0.57; KMPLAe = 2600; KcatPLAe = 3600; KM15LOXe = 91; Kcat15LOXe = 360; KM12LOXe = 8; Kcat12LOXe = 840; KMCOXe = 5; KcatCOXe = 250
KMTXASe = 4; KcatTXASe = 1599; KMPGISe = 9; KcatPGISe = 147; KMPGDSe = 4; KcatPGDSe = 6900; KMPGFSe = 3.4; KcatPGFSe = 6000; KMPGESe = 160; KcatPGESe = 3000; KMCRe = 100; KcatCRe = 110
KMKPRe = 90; KcatKPRe = 120; KMPGDHe = 400; KcatPGDHe = 1700; KMPHGPxe = 250; KcatPHGPxe = 160; kd15HPETEe = 0.0011; kd15HETEe = 0.55; kd12HETEe = 0.00021; kdPGHe = 1.2; kdTXAe = 3; kdTXBe = 3
kdPGIe = 3.8; kdPGF1e = 0.048; kdPGDe = 0.00095; kdPGJe = 0.00024; kd15LOXe = 1.7; kiPGEcoxe = 30; ki15HPETEtxase = 0.9; kiPGHtxase = 0.18; ki15HPETEpgise = 0.18; kiAApgese = 0.3; ki15HETEpgese = 0.91; kidPGJpgese = 0.018
kidPGJplae = 0.018; KI12HPETEplae = 140; KI15HPETEplae = 120; KIPGF2plae = 210; KIPGE15loxe = 2.3e-05; aPGE15loxe = 0.15; ksEC = 500